Reaction: CMP-N-acetylneuraminate + GD1b <=> CMP + GT1b
KEGG reaction R05116

Equation:
CMP-N-acetylneuraminate + GD1b <=> CMP + GT1b

Compounds:
- CMP (C00055, C9H14N3O8P)
- CMP-N-acetylneuraminate (C00128, C20H31N4O16P)
- GT1b (C06140, C78H130N5O47R)
- GD1b (C06141, C67H113N4O39R)

Substrate-product pairs:
- CMP / CMP-N-acetylneuraminate (RC00009)
- GT1b / GD1b (RC00077)

Enzymes:
- 2.4.99.3 Transferred to (EC 2.4.3.2)

Comment:
- Same as: R05949
